Text mining of the figure suggests these Homo sapiens genes: TYRP1, IDO1, KMO

Caption: The kynurenine pathway (KP) and its metabolites. Indoleamine 2,3-dioxygenase (IDO) is the first enzyme in the KP. IDO synthesis is stimulated by inflammatory cytokines. Kynurenine 3-monooxygenase (KMO) converts kynurenine (KYN) to neurotoxic 3-hydroxykynurenine (3OHKYN). Quinolinic acid (QUIN), which is an N-methyl-D-aspartate (NMDA) receptor agonist, is also formed in this pathway. Kynurenine aminotransferases (KATs) convert KYN to neuroprotective kynurenic acid (KYNA) and kynureninase convert KYN to anthranilic acid (AA).
Paper: Kynurenic Acid Protects Against Ischemia/Reperfusion-Induced Retinal Ganglion Cell Death in Mice. Rooban B. Nahomi, et al. Int J Mol Sci. 2020 Mar;21(5):1795. PMC7084183, F1
Pathway figure: Kynurenine pathway (KP) and its metabolites
